Regulon: HexR1 regulon
Species: Pseudomonas fluorescens Pf-5
Database: RegPrecise 3
Biological process: Central carbohydrate metabolism
Effector: 2-keto-3-deoxy-6-phosphogluconate
Regulator family: RpiR
Regulator locus tag: PFL_6160
Regulog: HexR1 - Pseudomonadaceae
Regulator type: Transcription factor
Regulation mode: repressor (activator)
Size: 3 genes in 2 operons
Method: comparative genomics reconstruction; positions are relative to the first gene's start codon

Regulated operons:
- aceE-aceF. Sites: CTGTAGTTTTACTACTC at -178 (score 5.4); TTGTAGTAAAACTACAC at -126 (score 6.2). Genes: aceE (PFL_0509): Pyruvate dehydrogenase E1 component (EC 1.2.4.1); aceF (PFL_0508): Dihydrolipoamide acetyltransferase component of pyruvate dehydrogenase complex (EC 2.3.1.12).
- hexR1. Site: CTGTAGTATAACTACAA at -63 (score 6.2). Genes: hexR1 (PFL_6160): Central carbohydrate metabolism transcription regulator HexR, RpiR family.
